Relations of Homo sapiens NAT1 in HumanCyc, through Pathway Commons
Pathway Commons derived these pairs by rule from the database's reactions. Any PMIDs belong to those reactions, and may not test the pair.

NAT1 catalyses a step that follows the step catalysed by ABHD14B [PMID 31478652]; ACAA1 [PMID 6766863, 11330072]; ACAA2 [PMID 18371312]; ACAT1 [PMID 5725512, 17371050]; ACAT2 [PMID 15733928]; ACLY [PMID 1371749, 9024171, 19842618, 22102020, 22718913, 23932781 and 4 more]; ACSS1; ACSS2 [PMID 9024171, 10843999, 19842618]; ACSS3; ALDH1B1; ALDH3A1; ALDH3B1; ALDH3B2; ALDH6A1 [PMID 1527093]; HADHB; HMGCL [PMID 8027038]; HMGCLL1 [PMID 9024171, 19842618, 22847177, 22865860]; MLYCD [PMID 10455107]; SCP2 [PMID 10706581].
NAT1 catalyses a step that precedes the step catalysed by AACS [PMID 7061490, 9024171, 12623130, 19842618, 20102333, 23396451]; ABHD14B [PMID 31478652]; ACAA1 [PMID 6766863, 11330072]; ACAA2 [PMID 18371312]; ACAT1 [PMID 5725512, 17371050]; ACAT2 [PMID 15733928]; ACLY [PMID 1371749, 9024171, 19842618, 22102020, 22718913, 23932781 and 4 more]; ACSBG1 [PMID 9024171, 10954726, 12975357, 16371355, 19842618]; ACSBG2 [PMID 9024171, 10954726, 12975357, 16371355, 19842618]; ACSF3 [PMID 21846720]; ACSL1 [PMID 9024171, 10548543, 17379924, 17681178, 19842618]; ACSL3 [PMID 9024171, 10548543, 11889465, 12525535, 17379924, 17681178 and 3 more]; ACSL6 [PMID 9024171, 10548543, 15655248, 17379924, 17681178, 19842618]; ACSM1 [PMID 10434065, 11470804]; ACSM3; ACSM4; ACSM5; ACSM6; ACSS1; ACSS2 [PMID 9024171, 10843999, 19842618]; ACSS3; ALDH1B1; ALDH3A1; ALDH3B1; ALDH3B2.
NAT1 catalyses a step that precedes the step catalysed by ALDH6A1 [PMID 1527093, 10947204]; BCKDHA [PMID 2365818, 3718468, 9621512]; BCKDHB [PMID 2365818, 3718468, 9621512]; CPT1A [PMID 9691089]; CPT1B [PMID 9344464]; CPT1C; CPT2 [PMID 1528846]; DBT [PMID 2365818, 3718468, 9621512]; DHTKD1 [PMID 23141293]; DLD [PMID 2365818, 3718468, 9621512]; HADHB [PMID 7639525]; SCP2 [PMID 10706581]; SLC27A2 [PMID 9024171, 10198260, 10479480, 10749848, 11980911, 19842618 and 2 more]; SLC27A4 [PMID 15653672]; SLC27A5 [PMID 9024171, 10479480, 10749848, 11980911, 19842618].
NAT1 controls consumption of N-phenylhydroxylamine; acetyl-CoA(4-) [PMID 9024171, 19842618]; anilines.
NAT1 controls production of N-acetoxyarylamine; N-acetylarylamine; coenzyme A(4-) [PMID 9024171, 19842618].